EC 3.4.99.B2: D-aspartyl endopeptidase (BRENDA)
Reaction: paenidases specifically recognize internal D-Asp residues and hydrolyze them on the COOH side
Class: Hydrolases > Acting on peptide bonds (peptidases) > Endopeptidases of unknown catalytic mechanism (sub-subclass is currently empty)
Synonyms: D-aspartyl endopeptidase, DAEP, paenidase

Protein:
- Mus musculus, no activity in Caenorhabditis elegans, no activity in Escherichia coli, no activity in Saccharomyces cerevisiae, Oryctolagus cuniculus, Paenibacillus sp. [Kinouchi 2004, Kinouchi 2007, Sakai-Kato 2009, Takahashi 2006, Kinouchi 2010, Kinouchi 2011]
- A0A2Z6BCG6; Paenibacillus sp. B38 [Nirasawa 2018]

Natural substrates and products:
- the accumulation of D-isomers of aspartic acid in proteins during aging is involved in the pathogenesis of Alzheimers disease, cataracts, and arteriosclerosis. The enzyme may serve as a scavenger against accumulation of racemized proteins in aging; Oryctolagus cuniculus [Kinouchi 2004]
- the enzyme may serve as a scavenger against accumulation of racemized proteins in aging; Mus musculus, Oryctolagus cuniculus [Kinouchi 2007]

Substrates and products:
- enzyme specifically recognizes an internal D-Asp residue to cleave [D-Asp]-X peptide bonds; Paenibacillus sp. B38 [Nirasawa 2018]
- no activity with acetyl-Tyr-Val-Ala-Asp-4-methylcoumaryl-7-amide, acetyl-Asp-Glu-Val-Asp-4-methylcoumaryl-7-amide, succinyl-Gly-Pro-Leu-Gly-Pro-4-methylcoumaryl-7-amide, benzyloxycarbonyl-Phe-Arg-4-methylcoumaryl-7-amide, benzyloxycarbonyl-Arg-Arg-4-methylcoumaryl-7-amide, Leu-4-methylcoumaryl-7-amide, succinyl-Leu-Leu-Val-Tyr-4-methylcoumaryl-7-amide, benzyloxycarbonyl-Leu-Leu-Glu-4-methylcoumaryl-7-amide, Ala-Ala-Phe-4-methylcoumaryl-7-amide, succinyl-Ala-[D-Ser]-4-methylcoumaryl-7-amide, succinyl-[D-Ser]-4-methylcoumaryl-7-amide; Oryctolagus cuniculus [Kinouchi 2004, Kinouchi 2007]
- no activity with succinyl-L-Asp-7-amido-4-methylcoumarin, L-Thr-L-Val-L-Leu-L-alpha-Asp-L-Ser-Gly-L-Ile-L-Ser-L-Glu-L-Val-L-Arg, L-Thr-L-Val-L-Leu-D-beta-Asp-L-Ser-Gly-L-Ile-L-Ser-L-Glu-L-Val-L-Arg and L-Thr-L-Val-L-Leu-D-beta-Asp-L-Ser-Gly-L-Ile-L-Ser-L-Glu-L-Val-L-Arg; Mus musculus [Kinouchi 2011]
- no activity with: acetyl-L-Asp-p-nitroanilide, D-Asp-p-nitroanilide, A-Ala-p-nitroanilide, D-Leu-p-nitroanilide, D-Phe-p-nitroanilide, L-Asp-p-nitroanilide, L-Ala-p-nitroanilide, L-Leu-p-nitroanilide, L-Phe-p-nitroanilide, L-Arg-p-nitroanilide, L-Glu-p-nitroanilide, Gly-p-nitroanilide, L-His-p-nitroanilide, L-Ile-p-nitroanilide, L-Lys-p-nitroanilide, L-Met-p-nitroanilide, L-Pro-p-nitroanilide, L-Val-p-nitroanilide, p-nitroanilide, succinyl-L-Ala-L-Pro-L-Ala, succinyl-L-Ala-L-Ala-L-Ala-p-nitroanilide, L-Pyr-p-nitroanilide, Arg-4-methylcoumaryl-7-amide, benzoyl-Arg-4-methylcoumaryl-7-amide, tert-butyloxycarbonyl-Gln-Ala-Arg-4-methylcoumaryl-7-amide, Pro-Phe-Arg-4-methylcoumaryl-7-amide, acetyl-Tyr-val-Ala-Asp-4-methylcoumaryl-7-amide, acetyl-ASp-GLu-Val-Asp-4-methylcoumaryl-7-amide, acetyl-Val-Glu-Ile-Asp-4-methylcoumaryl-7-amide; Paenibacillus sp. [Takahashi 2006]
- [D-Asp]AEFRH[D-Asp]SGY + H2O -> [D-Asp]AEFRH[D-Asp] + SGY (the D-Abeta1-10 peptide is degraded at D-Asp7 and two peptides are produced [D-Asp]AEFRHX and SGY. X is not identified in this study. L-Abeta110 peptide could not be degraded by this enzyme); Oryctolagus cuniculus [Kinouchi 2007]
- [D-Asp]AEFRH[D-Asp]SGY + H2O -> [D-Asp]AEFRHX + SGY (the D-Abeta1-10 peptide is degraded at D-Asp7 and two peptides are produced [D-Asp]AEFRHX and SGY. X is not identified in this study. L-Abeta110 peptide could not be degraded by this enzyme); Oryctolagus cuniculus [Kinouchi 2004]
- D-Asp-L-Ala-L-Glu-L-Phe-L-Arg-L-His-D-Asp-L-Ser-Gly-L-Tyr + H2O -> ?; Mus musculus [Kinouchi 2011]
- DAEFRH-(D-Asp)-GSY + H2O -> DAEFRH-(D-Asp) + GSY (synthetic Abeta peptide. No cleavage of the D-Aspcontaining Abeta peptide, paenidase I and II. Paenidases specifically recognize internal D-Asp residues and hydrolyze them on the COOH side); Paenibacillus sp. [Takahashi 2006]
- L-Thr-L-Val-L-Leu-D-alpha-Asp-L-Ser-Gly-L-Ile-L-Ser-L-Glu-L-Val-L-Arg + H2O -> ?; Mus musculus [Kinouchi 2011]
- succinyl-D-Asp-4-methylcoumaryl-7-amide + H2O -> succinyl-D-Asp + 7-amino-4-methylcoumarin; Oryctolagus cuniculus [Kinouchi 2007]
- succinyl-D-Asp-4-methylcoumaryl-7-amide + H2O -> succinyl-D-Asp + 7-amino-4-methylcoumarin (paenidases specifically recognize internal D-Asp residues and hydrolyze them on the COOH side); Paenibacillus sp. [Takahashi 2006]
- succinyl-D-Asp-7-amido-4-methylcoumarin + H2O -> succinyl-D-Asp + 7-amino-4-methylcoumarin; Mus musculus, Paenibacillus sp. B38 [Kinouchi 2011, Nirasawa 2018]
- succinyl-D-Asp-alpha-4-methylcoumaryl-7-amide + H2O -> succinyl-D-Asp + 7-amino-4-methylcoumarin; Oryctolagus cuniculus [Kinouchi 2004]
- succinyl-D-Asp-p-nitroanilide + H2O -> succinyl-D-Asp + p-nitroaniline; Paenibacillus sp. B38 [Nirasawa 2018]
- succinyl-D-Asp-p-nitroanilide + H2O -> succinyl-D-Asp + p-nitroaniline (paenidases specifically recognize internal D-Asp residues and hydrolyze them on the COOH side); Paenibacillus sp. [Takahashi 2006]

Cofactors:
- the enzyme is independent of ATP or NAD+; Mus musculus [Kinouchi 2011]

Metals and ions:
- Ba2+ (3 mM, activity is increased by a factor of two); Oryctolagus cuniculus [Kinouchi 2004, Kinouchi 2007]
- Ca2+ (3 mM, activity is increased by a factor of two); Oryctolagus cuniculus [Kinouchi 2004, Kinouchi 2007]
- Mg2+ (3 mM, activity is increased by a factor of two); Oryctolagus cuniculus [Kinouchi 2004, Kinouchi 2007]
- Mn2+ (3 mM, activity is increased by a factor of two); Oryctolagus cuniculus [Kinouchi 2004, Kinouchi 2007]
- Sr2+ (3 mM, activity is increased by a factor of two); Oryctolagus cuniculus [Kinouchi 2004, Kinouchi 2007]

Inhibitors (-):
- no inhibition: N-p-tosyl-L-phenylalanine chloromethyl ketone, N-p-tosyl-L-lysine chloromethyl ketone, phenylmethylsulfonyl fluoride, trans-epoxysuccinyl-L-leucylamido(4-guanidino)butane, L-alanyl-L-alanyl-L-phenylalanyl-chloromethane, chymostatin, EDTA; Oryctolagus cuniculus [Kinouchi 2007]
- no inhibition: N-p-tosyl-L-phenylalanine chloromethyl ketone, N-p-tosyl-L-lysine chloromethyl ketone, phenylmethylsulfonyl fluoride, trans-epoxysuccinyl-L-leucylamido(4-guanidino)butane, L-alanyl-L-alanyl-L-phenylalanyl-chloromethane, chymostatin, EDTA, epoxomicin, N-acetyl-L-leucyl-L-leucyl-norleucinal; Oryctolagus cuniculus [Kinouchi 2004]
- no inhibition: iodoacetic acid, p-chloromercuribenzoate, EDTA, 1,10-phenanthroline, amastatin, antipain, diisopropylfluorophosphate, soybean trypsin inhibitor; Paenibacillus sp. [Takahashi 2006]
- not inhibitory: pepstatin, Co2+; Paenibacillus sp. B38 [Nirasawa 2018]
- 1,10-phenanthroline (0.1 mM, 8.3% inhibition); Oryctolagus cuniculus [Kinouchi 2004, Kinouchi 2007]
- Aprotinin (0.1 mM, 14% inhibition); Oryctolagus cuniculus [Kinouchi 2004, Kinouchi 2007]
- benzoyl-Arg-His-[D-Asp]-CH2Cl (0.1 mM, 48% residual activity); Paenibacillus sp. B38 [Nirasawa 2018]
- benzoyl-Arg-His-D-Asp-CH2Cl (1 mM, about 70% inhibition of paenidase I and II); Paenibacillus sp. [Takahashi 2006]
- benzoyl-L-Arg-L-His-D-Asp-CH2Cl (0.003 mM, 50% inhibition); Oryctolagus cuniculus [Kinouchi 2004, Kinouchi 2007]
- biotinyl-(epsilon-aminocaproic acid)-L-Arg-L-His-D-Asp-CH2Cl; Mus musculus [Kinouchi 2010]
- Co2+ (1.0 mM, 31% inhibition of paenidase I, 46% inhibition of paenidase II); Paenibacillus sp. [Takahashi 2006]
- diisopropyl fluorophosphate (at 0.5 mM, 15.5% inhibition); Oryctolagus cuniculus [Kinouchi 2004, Kinouchi 2007]
- lactacystin; Mus musculus, Oryctolagus cuniculus [Kinouchi 2004]
- leupeptin (0.03 mM, 8.5% inhibition); Oryctolagus cuniculus [Kinouchi 2004, Kinouchi 2007]
- Mn2+ (0.1 mM, 68% residual activity); Paenibacillus sp. B38 [Nirasawa 2018]
- Mn2+ (1.0 mM MnCl2, 31% inhibition of paenidase I, 60% inhibition of paenidase II); Paenibacillus sp. [Takahashi 2006]
- NEM (0.1 mM, about 10% inhibition); Paenibacillus sp. [Takahashi 2006]
- pepstatin (0.01 mg/ml, about 50% inhibition of paenidase I and II); Paenibacillus sp. [Takahashi 2006]
- pepstatin A (0.01 mM, 5.3% inhibition); Oryctolagus cuniculus [Kinouchi 2007]
- pepstatin A (0.01 mM,5.3% inhibition); Oryctolagus cuniculus [Kinouchi 2004]
- phosphoramidon (0.01 mM, 9.9% inhibition); Oryctolagus cuniculus [Kinouchi 2004, Kinouchi 2007]
- SDS (0.01%); Oryctolagus cuniculus [Kinouchi 2004, Kinouchi 2007]
- Zn2+ (0.1 mM, 46% residual activity); Paenibacillus sp. B38 [Nirasawa 2018]
- Zn2+ (0.25 mM ZnCl2, 98% inhibition of paenidase I and II); Paenibacillus sp. [Takahashi 2006]

IC50:
- 0.003 mM for benzoyl-L-Arg-L-His-D-Asp-CH2Cl (pH 8.5, 37°C); Oryctolagus cuniculus [Kinouchi 2004, Kinouchi 2007]
- 0.15 mM for lactacystin; Oryctolagus cuniculus [Kinouchi 2004]

KM:
- 0.12 mM for succinyl-D-Asp-alpha-4-methylcoumaryl-7-amide (pH 8,5, 37°C); Oryctolagus cuniculus [Kinouchi 2004, Kinouchi 2007]
- 0.14 mM for succinyl-D-Asp-7-amido-4-methylcoumarin (mutant H276A, pH 7.0, 37°C); Paenibacillus sp. B38 [Nirasawa 2018]
- 0.97 mM for succinyl-D-Asp-7-amido-4-methylcoumarin (wild-type, pH 7.0, 37°C); Paenibacillus sp. B38 [Nirasawa 2018]
- 1 mM for succinyl-D-Asp-4-methylcoumaryl-7-amide (pH 8, 37°C, paenidase II); Paenibacillus sp. [Takahashi 2006]
- 1.03 mM for succinyl-D-Asp-p-nitroanilide (pH 8, 37°C, paenidase I); Paenibacillus sp. [Takahashi 2006]
- 1.25 mM for succinyl-D-Asp-4-methylcoumaryl-7-amide (pH 8, 37°C, paenidase I); Paenibacillus sp. [Takahashi 2006]
- 1.26 mM for succinyl-D-Asp-p-nitroanilide (pH 8, 37°C, paenidase II); Paenibacillus sp. [Takahashi 2006]

kcat:
- 0.34 s-1 for succinyl-D-Asp-7-amido-4-methylcoumarin (mutant H276A, pH 7.0, 37°C); Paenibacillus sp. B38 [Nirasawa 2018]
- 1.66 s-1 for succinyl-D-Asp-4-methylcoumaryl-7-amide (pH 8, 37°C, paenidase II); Paenibacillus sp. [Takahashi 2006]
- 1.93 s-1 for succinyl-D-Asp-4-methylcoumaryl-7-amide (pH 8, 37°C, paenidase I); Paenibacillus sp. [Takahashi 2006]
- 2.88 s-1 for succinyl-D-Asp-7-amido-4-methylcoumarin (wild-type, pH 7.0, 37°C); Paenibacillus sp. B38 [Nirasawa 2018]
- 4.7 s-1 for succinyl-D-Asp-p-nitroanilide (pH 8, 37°C, paenidase I); Paenibacillus sp. [Takahashi 2006]
- 6.6 s-1 for succinyl-D-Asp-p-nitroanilide (pH 8, 37°C, paenidase II); Paenibacillus sp. [Takahashi 2006]

kcat/KM:
- 2.37 mM-1 s-1 for succinyl-D-Asp-7-amido-4-methylcoumarin (mutant H276A, pH 7.0, 37°C); Paenibacillus sp. B38 [Nirasawa 2018]
- 2.97 mM-1 s-1 for succinyl-D-Asp-7-amido-4-methylcoumarin (wild-type, pH 7.0, 37°C); Paenibacillus sp. B38 [Nirasawa 2018]

Specific activity:
- 2225 µmol/min/mg (wild-type, pH 8.0, 37°C); Paenibacillus sp. B38 [Nirasawa 2018]
- 2370 µmol/min/mg (paenidase II); Paenibacillus sp. [Takahashi 2006]
- 2880 µmol/min/mg (paenidase I); Paenibacillus sp. [Takahashi 2006]
- 737 µmol/min/mg (mutant H276A, pH 8.0, 37°C); Paenibacillus sp. B38 [Nirasawa 2018]

Localisation:
- membrane (inner mitochondrial membrane); Mus musculus [Kinouchi 2011]
- mitochondrial inner membrane; Mus musculus, Oryctolagus cuniculus [Kinouchi 2004, Kinouchi 2007]
- mitochondrial membrane; Mus musculus [Kinouchi 2010]
- soluble; Paenibacillus sp. B38 [Nirasawa 2018]

Source tissue:
- brain (weak activity); Oryctolagus cuniculus [Kinouchi 2004, Kinouchi 2007]
- kidney; Oryctolagus cuniculus [Kinouchi 2004, Kinouchi 2007]
- liver; Mus musculus, Oryctolagus cuniculus [Kinouchi 2004, Kinouchi 2007, Sakai-Kato 2009, Kinouchi 2011]
- lung (moderate activity); Oryctolagus cuniculus [Kinouchi 2004, Kinouchi 2007]
- ovary (weak activity); Oryctolagus cuniculus [Kinouchi 2004, Kinouchi 2007]
- small intestine (moderate activity); Oryctolagus cuniculus [Kinouchi 2004, Kinouchi 2007]
- spleen; Oryctolagus cuniculus [Kinouchi 2004, Kinouchi 2007]
- stomach (weak activity); Oryctolagus cuniculus [Kinouchi 2004, Kinouchi 2007]
- testis (weak activity); Oryctolagus cuniculus [Kinouchi 2004, Kinouchi 2007]

Variants:
- H276A (about 35% of wild-type specific activity); Paenibacillus sp. B38 [Nirasawa 2018]

Subunits:
- x * 32000, mature recombinant protein, x * 55000, recombinant pro-protein, SDS-PAGE, x * 55756, pro-orotein, calculated from sequence; Paenibacillus sp. B38 [Nirasawa 2018]
- monomer (1 * 33000, paenidase II lacks 5 of the residues present in the N-terminal sequence of paenidase I, paenidase II); Paenibacillus sp. [Takahashi 2006]
- monomer (1 * 34000, paenidase I); Paenibacillus sp. [Takahashi 2006]

Molecular weight:
- 33000 Da (1 * 33000, paenidase II lacks 5 of the residues present in the N-terminal sequence of paenidase I, paenidase II); Paenibacillus sp. [Takahashi 2006]
- 34000 Da (1 * 34000, paenidase I); Paenibacillus sp. [Takahashi 2006]
- 34170 Da (paenidase II, paenidase II lacks 5 of the residues present in the N-terminal sequence of paenidase I, MALDI-TOF/MS); Paenibacillus sp. [Takahashi 2006]
- 34790 Da (paenidase I, MALDI-TOF/MS); Paenibacillus sp. [Takahashi 2006]
- 35000 Da (gel filtration); Paenibacillus sp. [Takahashi 2006]
- 600000 Da; Mus musculus [Kinouchi 2010, Kinouchi 2011]
- 600000 Da (multi-complex structure); Mus musculus [Kinouchi 2004]

pH optimum:
- 8; Paenibacillus sp. B38 [Nirasawa 2018]
- 8 (paenidases I and II, succinyl-D-Asp-4-methylcoumaryl-7-amide or succinyl-D-Asp-p-nitroanilide as a substrate); Paenibacillus sp. [Takahashi 2006]
- 8.5; Oryctolagus cuniculus [Kinouchi 2004, Kinouchi 2007]

pH range:
- 7-9 (pH 7: about 80% of maximal activity, pH 9.0: about 60% of maximal activity, paenidases I and II, succinyl-D-Asp-4-methylcoumaryl-7-amide as substrate); Paenibacillus sp. [Takahashi 2006]

Thermal stability:
- 30 °C (pH 8, 30 min, stable below, paenidases I and II); Paenibacillus sp. [Takahashi 2006]
- 30 °C (stable below); Paenibacillus sp. B38 [Nirasawa 2018]
- 40 °C (pH 8, 30 min, paenidase I: about 20% loss of activity, paenidase II: about 30% loss of activity); Paenibacillus sp. [Takahashi 2006]
- 50 °C (pH 8, 30 min, about 40% loss of activity, paenidases I and II); Paenibacillus sp. [Takahashi 2006]
- 60 °C (pH 8, 30 min, paenidase I: about 80% loss of activity, paenidase II: about 90% loss of activity); Paenibacillus sp. [Takahashi 2006]
- 70 °C (pH 8, 30 min, complete loss of activity, paenidases I and II); Paenibacillus sp. [Takahashi 2006]

Cloning:
- expression in Escherichia coli; Paenibacillus sp. B38 [Nirasawa 2018]

Purification:
- paenidases I and II; Paenibacillus sp. [Takahashi 2006]
- purification from cell filtrate; Paenibacillus sp. B38 [Nirasawa 2018]

Application:
- analysis (a system for screening D-Asp-containing proteins is developed by using D-aspartyl endopeptidase and a two-dimensional gel electrophoresis); Oryctolagus cuniculus [Sakai-Kato 2009]

Names used:
- D-aspartyl endopeptidase; Mus musculus, Oryctolagus cuniculus [Kinouchi 2004, Kinouchi 2007, Sakai-Kato 2009]
- DAEP; Mus musculus, Oryctolagus cuniculus, Paenibacillus sp. [Kinouchi 2004, Kinouchi 2007, Takahashi 2006, Kinouchi 2010, Kinouchi 2011]
- paenidase; Paenibacillus sp. [Takahashi 2006]

References:
[Kinouchi 2004] Kinouchi, T.; Ishiura, S.; Mabuchi, Y.; Urakami-Manaka, Y.; Nishio, H.; Nishiuchi, Y.; Tsunemi, M.; Takada, K.; Watanabe, M.; Ikeda, M.; Matsui, H.; Tomioka, S.; Kawahara, H.; Hamamoto, T.; Suzuki, K.; Kagawa, Y. Mammalian D-aspartyl endopeptidase: a scavenger for noxious racemized proteins in aging (2004), Biochem. Biophys. Res. Commun., 314, 730-736.
[Kinouchi 2007] Kinouchi, T.; Nishio, H.; Nishiuchi, Y.; Tsunemi, M.; Takada, K.; Hamamoto, T.; Kagawa, Y.; Fujii, N. Isolation and characterization of mammalian D-aspartyl endopeptidase (2007), Amino Acids, 32, 79-85.
[Sakai-Kato 2009] Sakai-Kato, K.; Kinouchi, T.; Fujii, N.; Imai, K.; Utsunomiya-Tate, N. Screening system for D-Asp-containing proteins using D-aspartyl endopeptidase and two-dimensional gel electrophoresis (2009), Amino Acids, 36, 125-129.
[Takahashi 2006] Takahashi, S.; Ogasawara, H.; Hiwatashi, K.; Hori, K.; Hata, K.; Tachibana, T.; Itoh, Y.; Sugiyama, T. Paenidase, a novel D-aspartyl endopeptidase from Paenibacillus sp. B38: purification and substrate specificity (2006), J. Biochem., 139, 197-202.
[Kinouchi 2010] Kinouchi, T.; Fujii, N. Structural consideration of mammalian D-aspartyl endopeptidase (2010), Chem. Biodivers., 7, 1403-1407.
[Kinouchi 2011] Kinouchi, T.; Fujii, N.; Fujii, N. Substrate stereoselectivity of mammalian D-aspartyl endopeptidase (2011), J. Chromatogr. B, 879, 3349-3352.
[Nirasawa 2018] Nirasawa, S.; Nakahara, K.; Takahashi, S. Cloning and characterization of the novel D-aspartyl endopeptidase, paenidase, from Paenibacillus sp. B38 (2018), J. Biochem., 164, 103-112 .